Endocytic Protein Defects in the Neural Crest Cell Lineage and Its Pathway Are Associated with Congenital Heart Defects
Endocytic Protein Defects in the Neural Crest Cell Lineage and Its Pathway Are Associated with Congenital Heart Defects. Angelo B. Arrigo, et al. Int J Mol Sci. 2021 Aug;22(16):8816. PMC8396181, F2

Schematic representation of the interaction of endocytic proteins that are associated with congenital heart defects. HECTD1 is involved in the retinoic acid pathway (blue); LRP2 and FUZ are involved in the hedgehog signaling pathway (red); FUZ is involved in the Wnt signaling pathway (green). TGN: trans-Golgi network; Ub: ubiquitin; MVB: multivesicular bodies; RSG1: RAB-like small GTPase 1. Modified from reference [], Figure 2.

Candidate Homo sapiens genes, from OCR of the figure and alias matching: HECTD1, LRP1, LRP2, FUZ, MYH10
Candidate Mus musculus genes, from OCR of the figure and alias matching: Hectd1, Lrp1, Wo, Lrp2, Fuz, Myh10
